Text mining of the figure suggests these Homo sapiens genes: ADH5, ADH4, ADH6, ADH1C, ADH1B, ADH1A, ADHFE1, LOX, ADH7

Caption: Formation of lipid-derived volatiles through biosynthesis in the oxylipin pathway
Paper: Constraint-based probabilistic learning of metabolic pathways from tomato volatiles. Anand K. Gavai, et al. Metabolomics. 2009 Dec;5(4):419-428. PMC2794349, F6
Pathway figure: Formation of lipid-derived volatiles through biosynthesis in the oxylipin pathway
